Text mining of the figure suggests these Homo sapiens genes: ADCY2, TPK1, ADCY3, ADCY10, ADCY4, ADCY1, ADCY8, HMBOX1, ADCY5, ADCY9, STK24, DDIT4, ADCY7, GPHA2, MAPKAP1, CDC42, BUB1B, ADCY6, STAG1

Caption: Signaling Pathways in Yeast. Overview of signaling pathways in the baker's yeast S. cerevisiae. From left to right: HOG pathway activated by osmotic shock, pheromone pathway activated by pheromones secreted by cells of the opposite mating type, pseudohyphal growth pathway stimulated by starvation conditions, and the glucose sensing pathway. In each pathway, the activated receptor activates a cascade of intracellular processes including complex formation, phosphorylation and dephosphorylation, and transport steps. Most of these pathways comprise a MAP kinase cascade and transcription factors that regulate the expression of target genes. Besides this, the signaling pathways can directly interact with cell cycle progression and adaptation of metabolism.
Paper: Mathematical modeling of intracellular signaling pathways. Edda Klipp, et al. BMC Neurosci. 2006;7(Suppl 1):S10-S10. PMC1775040, Figure 2
Pathway figure: Signaling Pathways in Yeast
